Hsf3 (MGI:MGI:3045337)
Organism: Mus musculus
Type: Gene Ontology causal activity model

Annotated activities:
- Hsf3 has chromatin DNA binding [direct assay: PMID 19864465]
- Hsf3 acts causally upstream of or within cellular response to heat (occurs in fibroblast) [direct assay: PMID 19864465]
- Hsf3 has sequence-specific DNA binding [direct assay: PMID 19864465]
Other statements:
- Hsf3 (located in cytoplasm) [direct assay: PMID 19864465]
- Hsf3 (located in nucleus) [direct assay: PMID 19864465]